EXT2 (exostosin 2)
Signalling relations curated in SPIKE. Organism: Homo sapiens.

Interacts with: EXT1 (IP) [PMID 16189514]; HNF4A (Y2H) [PMID 17145710, 17353931]; RPS29 (Y2H) [PMID 17145710, 17353931]; CNTF (Y2H) [PMID 17145710, 17353931]; CRB1 (IP) [PMID 17353931]; ELOC (Y2H) [PMID 17145710, 17353931]; SNCG (Y2H) [PMID 17145710, 17353931]; FABP4 (Y2H) [PMID 17145710, 17353931]; HYOU1 (Y2H) [PMID 17145710, 17353931]; STK16 (Y2H) [PMID 17145710, 17353931]